hei (ZFIN:ZDB-GENE-070117-2116)
Organism: Danio rerio
Type: Gene Ontology causal activity model

Annotated activities:
- ZDB-GENE-070117-2116 acts causally upstream of or within developmental pigmentation [mutant phenotype: PMID 9007256]